Enzyme: Tek
Organism: Mus musculus
Source: iPTMnet
Note: the organism is that of the substrates

Substrates (phosphorylation sites) (1):
- Tek (TEK receptor tyrosine kinase): Y1100 (SIGNOR); Y1100 (UniProt); Y1106 (UniProt); PMID 12082108, 12665569
